EC 6.2.1.30: phenylacetate-CoA ligase (BRENDA) (part 1 of 2)
Reaction: ATP + phenylacetate + CoA = AMP + diphosphate + phenylacetyl-CoA
Class: Ligases > Forming carbon-sulfur bonds > Acid-thiol ligases
Synonyms: EC 6.2.1.21, More, PA-CoA ligase, PAA-CoA ligase, PaaF2, PaaK1, PaaK2, PCL, phenyl/phenoxyacetic acid activating enzyme, phenyl/phenoxyacetyl-CoA-ligase, phenylacetyl CoA ligase, phenylacetyl-CoA ligase, phenylacetyl-CoA ligase (AMP-forming), phenylacetyl-coenzyme A ligase, Phl protein, phlB, PhlC, styrene-specific PA-CoA ligase, synthetase, phenacyl coenzyme A
BRENDA pathways: alanine metabolism; ceramide biosynthesis; isoleucine metabolism; lipid metabolism; octane oxidation; phenylacetate degradation (aerobic); phenylpropanoid biosynthesis; propanol degradation
KEGG pathways: Biosynthesis of secondary metabolites; Butanoate metabolism; Fatty acid biosynthesis; Fatty acid degradation; Microbial metabolism in diverse environments; Phenylalanine metabolism; Phenylpropanoid biosynthesis; Tyrosine metabolism; Ubiquinone and other terpenoid-quinone biosynthesis
MetaCyc pathways: 2-methylcitrate cycle I; 2-methylcitrate cycle II; 4-coumarate degradation (aerobic); 4-coumarate degradation (anaerobic); 4-hydroxybenzoate biosynthesis III (plants); 6-gingerol analog biosynthesis (engineered); L-isoleucine biosynthesis IV; L-phenylalanine degradation IV (mammalian, via side chain); alkane biosynthesis II; avenanthramide biosynthesis; beta-alanine biosynthesis II; ceramide and sphingolipid recycling and degradation (yeast); cinnamoyl-CoA biosynthesis; coumarins biosynthesis (engineered); curcuminoid biosynthesis; flavonoid biosynthesis; flavonoid di-C-glucosylation; long chain fatty acid ester synthesis (engineered); long-chain fatty acid activation; naringenin biosynthesis (engineered); octane oxidation; palmitate biosynthesis II (type II fatty acid synthase); palmitate biosynthesis III; penicillin G and penicillin V biosynthesis; phaselate biosynthesis; phenylacetate degradation I (aerobic); phenylacetate degradation II (anaerobic); phenylpropanoid biosynthesis; phosphatidylcholine acyl editing; rosmarinic acid biosynthesis I; sphingosine and sphingosine-1-phosphate metabolism; stearate biosynthesis I (animals); stearate biosynthesis II (bacteria and plants); stearate biosynthesis IV; umbelliferone biosynthesis; wax esters biosynthesis II; xanthohumol biosynthesis

Protein:
- Thauera aromatica, Pseudomonas putida, Pseudomonas sp., Pseudomonas sp. KB 740, Penicillium chrysogenum, Achromobacter denitrificans, Acinetobacter calcoaceticus, Acinetobacter calcoaceticus EGB, Burkholderia cepacia, Burkholderia cepacia 104P, Burkholderia cepacia 132P, Burkholderia cepacia 91P, Pseudomonas fluorescens, Pseudomonas putida 63P, Pseudomonas sp. MT14, Aromatoleum evansii, Penicillium chrysogenum AS-P-78, Pseudomonas fluorescens ST, Penicillium sp. [Schneider 1997, Martinez-Blanco 1990, Rodriguez-Aparacio 1991, El-Said Mohamed 1993, Kogekar 1982, Vitovski 1993, Mohamed Mel 2002, Minambres 1996, Mohamed 2000, Lamas-Maceiras 2005, Di Gennaro 2007, Kiel 2009, Gidijala 2009, Martin 2010]
- ATCC11105; Escherichia coli, Escherichia coli ATCC 11105 [Vitovski 1993]
- ATCC31052; Providencia rettgeri, Providencia rettgeri ATCC 31052 [Vitovski 1993]
- CA-3; Pseudomonas putida, Pseudomonas putida CA-3 [Ward 2005]
- KT2440; Pseudomonas putida, Pseudomonas putida KT 2240 [Kim 2009]
- a strain with increased penicillin production rate; Penicillium chrysogenum, Penicillium chrysogenum NRRL1951 [Meijer 2010]
- nd diverse derivatives, overview, genes paaF1, paaF2, and paaF3; Pseudomonas sp., Pseudomonas sp. Y2 [del Peso-Santos 2008]
- paaK (B4E7B5), paaK (B4EL89) (paaK (B4E7B5): gene paaK1; paaK (B4EL89): gene paaK2); Burkholderia cenocepacia, Burkholderia cenocepacia DSM 16553 [Imolorhe 2011, Law 2011]
- pclA (O74725) (gene phl or pclA; gene phl); Penicillium chrysogenum [Koetsier 2008]
- phlB (A7KUK6); Penicillium chrysogenum [Wang 2007]
- phlC (D3GE78) (gene phlC); Penicillium chrysogenum, Penicillium chrysogenum WIS 54-1255 [Yu 2011]
- TT_C0602 (Q72K16) (gene paaK); Thermus thermophilus, Thermus thermophilus HB27 / ATCC BAA-163 / DSM 7039 [Erb 2008]

Natural substrates and products:
- isozyme PaaK1 displays a lower Km for phenylacetic acid and broader substrate specificity than isozyme PaaK2; Burkholderia cenocepacia, Burkholderia cenocepacia DSM 16553 [Law 2011]
- isozyme PaaK1 is more active than isozyme PaaK2, the larger binding pocket of PaaK1 can accommodate hydroxylated phenylacetate-derived molecules such as 3-hydroxyphenylacetic acid and 4-hydroxyphenylacetic acid, PaaK1 shows higher activity and broader substrate specificity than PaaK2; Burkholderia cenocepacia, Burkholderia cenocepacia DSM 16553 [Imolorhe 2011]
- regulation of the paaF2 gene, the otherwise metabolically redundant PaaF2 auxiliary enzyme provides a system for rapid co-ordinate de-repression of the two sets of catabolic genes required for styrene degradation, overview. paaF2-encoded phenylacetate-CoA ligase activity is only induced in response to styrene in vivo and can be considered a styrene-specific phenylacetate-CoA ligase; Pseudomonas sp., Pseudomonas sp. Y2 [del Peso-Santos 2008]
- ATP + butyric acid + CoA -> AMP + diphosphate + butyryl-CoA; Penicillium chrysogenum [Koetsier 2008]
- ATP + phenylacetate + CoA -> ? (enzyme is involved in the catabolism of phenylacetic acid); Pseudomonas putida [Martinez-Blanco 1990, Rodriguez-Aparacio 1991]
- ATP + phenylacetate + CoA -> ? (first enzyme involved in the aerobic catabolism of phenylacetic acid); Pseudomonas putida, Aromatoleum evansii [Minambres 1996, Mohamed 2000]
- ATP + phenylacetate + CoA -> ? (first step in anaerobic degradation pathway of phenylacetate); Pseudomonas sp., Pseudomonas sp. KB 740 [El-Said Mohamed 1993]
- ATP + phenylacetate + CoA -> ? (specifically induced by phenylacetic acid); Pseudomonas putida [Martinez-Blanco 1990]
- ATP + phenylacetate + CoA -> ? (the enzyme is involved in anaerobic metabolism of L-phenylalanine via benzoyl-CoA); Thauera aromatica [Schneider 1997]
- ATP + phenylacetate + CoA -> ? (the metabolism of phenylacetic acid starts by its activation to phenylacetyl-CoA via an aerobically induced phenylacetate-coenzyme A ligase); Aromatoleum evansii [Mohamed Mel 2002]
- ATP + phenylacetate + CoA -> AMP + diphosphate + phenylacetyl-CoA; Penicillium chrysogenum, Penicillium chrysogenum WIS 54-1255, Burkholderia cenocepacia, Burkholderia cenocepacia DSM 16553 [Yu 2011, Imolorhe 2011, Law 2011]
- ATP + phenylacetate + CoA -> AMP + diphosphate + phenylacetyl-CoA (PhlB might participate in the activation of phenylacetic acid during penicillin biosynthesis in Penicillium chrysogenum); Penicillium chrysogenum [Wang 2007]
- ATP + phenylacetate + CoA -> AMP + diphosphate + phenylacetyl-CoA (enzymatic activation of phenylacetic acid to phenylacetyl-CoA is an important step in the biosynthesis of the beta-lactam antibiotic penicillin G by the fungus Penicillium chrysogenum, CoA esters of phenylacetic acid and phenoxyacetic acid act as acyl donor in the exchange of the aminoadipyl side chain of isopenicillin N to produce penicillin G or penicillin V); Penicillium chrysogenum [Koetsier 2008]
- ATP + phenylacetate + CoA -> AMP + diphosphate + phenylacetyl-CoA (phenylacetate-CoA ligase catalyzes the inital step of phenylacetate metabolism in the organism); Thermus thermophilus, Thermus thermophilus HB27 / ATCC BAA-163 / DSM 7039 [Erb 2008]
- ATP + phenylacetate + CoA -> AMP + diphosphate + phenylacetyl-CoA (phenylacetate-CoA ligase is involved in penicillin production. The enzyme lacks a peptidyl carrier and behaves as an aryl-capping enzyme that activates phenylacetic acid and transfers it to the isopenicillin N acyltransferase. It is proposed that phenylacetate-CoA ligase and isopenicillin N-acyltransferase form a peroxisomal functional complex); Penicillium chrysogenum, Penicillium chrysogenum AS-P-78 [Lamas-Maceiras 2005]
- ATP + phenylacetate + CoA -> AMP + diphosphate + phenylacetyl-CoA (the first step of this phenylacetate degradation pathway is catalysed by paaF-encoded phenylacetyl-CoA ligases that produce phenylacetyl-CoA); Pseudomonas sp., Pseudomonas sp. Y2 [del Peso-Santos 2008]
- ATP + phenylacetate + CoA -> AMP + diphosphate + phenylacetyl-CoA (the phenylacetyl-CoA ligase encoded by the phl gene is involved in penicillin production. The Phl protein lacks a peptide-carrier-protein domain and behaves as an aryl-capping enzyme that activates phenylacetic acid and transfers it to the isopenicillin N acyltransferase); Penicillium chrysogenum, Penicillium chrysogenum AS-P-78 [Lamas-Maceiras 2005]

Substrates and products:
- no activity 4-hydroxyphenylacetate, 3,4-dihydroxyphenylacetate and 2-chloro-2-hydroxy-phenylacetate; Burkholderia cenocepacia, Burkholderia cenocepacia DSM 16553 [Law 2011]
- no activity with 3,4-dihydroxyphenylacetate and 2-chloro-2-hydroxy-phenylacetate; Burkholderia cenocepacia, Burkholderia cenocepacia DSM 16553 [Law 2011]
- no activity with: 3-hydroxyphenylacetic acid, 4-hydroxyphenylacetic acid, 3,4-dihydroxyphenylacetic acid; Pseudomonas putida [Martinez-Blanco 1990]
- only beta-substitued acetic acid can serve as substrate, not phenylpropionic acid; Penicillium chrysogenum [Kogekar 1982]
- substrate specificity, no activity with other hydroxyl-substituted phenylacetic acids, monoaromatic acids, or nonaromatic acids, overview; Thermus thermophilus, Thermus thermophilus HB27 / ATCC BAA-163 / DSM 7039 [Erb 2008]
- the enzyme also belongs to EC 6.2.1.2, substrate specificity of PCL, the more substituted compounds ferulic acid, caffeic acid and sinapic acid, which are substrates for most 4-coumarate CoA ligases, are very poor substrates for PCL. With the exception of acetic acid, all short and medium chain fatty acids tested are converted by PCL, PCL is able to activate all the side chains of these naturally occurring lactam side products, overview. Residues H265, I266, Y267, V270, F307, F335, G337, A338, G361, T369, V370, and K557 are involved in substrate binding; Penicillium chrysogenum [Koetsier 2008]
- the enzyme displays broad substrate spectrum and shows higher activities to medium and long-chain fatty acids. The enzyme is also active with cinnamic acid and coumaric acid, see for EC 6.2.1.12; Penicillium chrysogenum, Penicillium chrysogenum WIS 54-1255 [Yu 2011]
- ADP + phenylacetate + CoA -> ? (28% of the activity with ATP); Pseudomonas putida [Martinez-Blanco 1990]
- ATP + 3,4-methylenedioxycinnamic acid + CoA -> AMP + diphosphate + 3,4-methylenedioxycinnamoyl-CoA (high activity); Penicillium chrysogenum [Koetsier 2008]
- ATP + 3-chlorophenylacetate + CoA -> AMP + diphosphate + 3-chlorophenylacetyl-CoA; Burkholderia cenocepacia, Burkholderia cenocepacia DSM 16553 [Law 2011]
- ATP + 3-ethoxycinnamic acid + CoA -> AMP + diphosphate + 3-ethoxy-cinnamoyl-CoA (high activity); Penicillium chrysogenum [Koetsier 2008]
- ATP + 3-hydroxyphenylacetate + CoA -> AMP + diphosphate + 3-hydroxyphenylacetyl-CoA; Burkholderia cenocepacia, Burkholderia cenocepacia DSM 16553 [Law 2011]
- ATP + 3-methoxycinnamic acid + CoA -> AMP + diphosphate + 3-methoxy-cinnamoyl-CoA (high activity); Penicillium chrysogenum [Koetsier 2008]
- ATP + 4-coumarate + CoA -> AMP + diphosphate + 4-coumaryl-CoA (reaction of EC 6.2.1.12); Penicillium chrysogenum [Yu 2011]
- ATP + 4-hydroxyphenylacetate + CoA -> AMP + diphosphate + 4-hydroxyphenylacetyl-CoA; Burkholderia cenocepacia, Burkholderia cenocepacia DSM 16553 [Law 2011]
- ATP + 4-hydroxyphenylacetate + CoA -> AMP + diphosphate + 4-hydroxyphenylacetyl-CoA (eightfold lower activity compared to phenylacetate); Thermus thermophilus, Thermus thermophilus HB27 / ATCC BAA-163 / DSM 7039 [Erb 2008]
- ATP + acetate + CoA -> AMP + diphosphate + acetyl-CoA (85% of the activity with phenylacetate); Pseudomonas putida [Martinez-Blanco 1990]
- ATP + butanoate + CoA -> AMP + diphosphate + butanoyl-CoA (19% of the activity with phenylacetate); Pseudomonas putida [Martinez-Blanco 1990]
- ATP + caprate + CoA -> AMP + diphosphate + capryl-CoA; Penicillium chrysogenum [Yu 2011]
- ATP + caproate + CoA -> AMP + diphosphate + caproyl-CoA (best substrate); Penicillium chrysogenum [Yu 2011]
- ATP + caproic acid + CoA -> AMP + diphosphate + caproyl-CoA; Penicillium chrysogenum [Koetsier 2008]
- ATP + caprylate + CoA -> AMP + diphosphate + caprylyl-CoA; Penicillium chrysogenum [Yu 2011]
- ATP + cinnamate + CoA -> AMP + diphosphate + cinnamoyl-CoA (reaction of EC 6.2.1.12); Penicillium chrysogenum, Penicillium chrysogenum WIS 54-1255 [Yu 2011]
- ATP + myristic acid + CoA -> AMP + diphosphate + myristoyl-CoA; Penicillium chrysogenum [Koetsier 2008]
- ATP + palmitate + CoA -> AMP + diphosphate + palmityl-CoA (low activity, reaction of EC 6.2.1.3); Penicillium chrysogenum [Yu 2011]
- ATP + phenoxyacetate + CoA -> AMP + diphosphate + phenoxyacetyl-CoA (low activity); Penicillium chrysogenum, Penicillium chrysogenum WIS 54-1255 [Koetsier 2008, Yu 2011]
- ATP + phenoxyacetic acid + CoA -> AMP + phenoxyacetyl-CoA + diphosphate; Penicillium chrysogenum [Kogekar 1982]
- ATP + phenoxyacetic acid + hydroxylamine -> AMP + phenylacetoxyhydroxamate + diphosphate; Penicillium chrysogenum [Kogekar 1982]
- ATP + phenylacetate + CoA -> AMP + diphosphate + phenylacetyl-CoA; Pseudomonas putida, Penicillium chrysogenum, Escherichia coli, Pseudomonas fluorescens, Pseudomonas sp., Acinetobacter calcoaceticus, Burkholderia cepacia, Achromobacter denitrificans, Providencia rettgeri, Burkholderia cepacia 132P, Burkholderia cepacia 104P, Pseudomonas putida 63P, Providencia rettgeri ATCC 31052, Pseudomonas sp. MT14, Acinetobacter calcoaceticus EGB, Burkholderia cepacia 91P, Escherichia coli ATCC 11105, Aromatoleum evansii, Penicillium chrysogenum AS-P-78, Pseudomonas sp. Y2 [Martinez-Blanco 1990, Rodriguez-Aparacio 1991, Kogekar 1982, Vitovski 1993, Mohamed Mel 2002, Minambres 1996, Mohamed 2000, Lamas-Maceiras 2005, Wang 2007, Koetsier 2008, del Peso-Santos 2008]
- ATP + phenylacetate + CoA -> AMP + diphosphate + phenylacetyl-CoA (highly specific); Pseudomonas sp., Pseudomonas sp. KB 740 [El-Said Mohamed 1993]
- ATP + phenylacetate + CoA -> AMP + diphosphate + phenylacetyl-CoA (i.e. PAA, highly specific for); Thermus thermophilus, Thermus thermophilus HB27 / ATCC BAA-163 / DSM 7039 [Erb 2008]
- ATP + phenylacetate + CoA -> AMP + diphosphate + phenylacetyl-CoA (low activity); Penicillium chrysogenum, Penicillium chrysogenum WIS 54-1255 [Yu 2011]
- ATP + phenylacetic acid + hydroxylamine -> AMP + phenylacetylhydroxamate + diphosphate; Penicillium chrysogenum [Kogekar 1982]
- ATP + propanoate + CoA -> AMP + diphosphate + propanoyl-CoA (47% of the activity with phenylacetate); Pseudomonas putida [Martinez-Blanco 1990]
- ATP + propionic acid + CoA -> AMP + diphosphate + propionyl-CoA (low activity); Penicillium chrysogenum [Koetsier 2008]
- ATP + stearate + CoA -> AMP + diphosphate + stearyl-CoA (very low activity, reaction of EC 6.2.1.3); Penicillium chrysogenum [Yu 2011]
- ATP + trans-4-coumaric acid + CoA -> AMP + diphosphate + trans-4-coumaroyl-CoA; Penicillium chrysogenum [Koetsier 2008]
- ATP + trans-cinnamic acid + CoA -> AMP + diphosphate + trans-cinnamoyl-CoA (1000fold higher activity compared to PAA); Penicillium chrysogenum [Koetsier 2008]
- CTP + phenylacetate + CoA -> CMP + diphosphate + phenylacetyl-CoA (2.8% of the activity with ATP); Pseudomonas putida [Martinez-Blanco 1990]
- UTP + phenylacetate + CoA -> UMP + diphosphate + phenylacetyl-CoA (2.5% of the activity with ATP); Pseudomonas putida [Martinez-Blanco 1990]

Cofactors:
- ATP; Pseudomonas sp., Penicillium chrysogenum, Burkholderia cenocepacia [del Peso-Santos 2008, Yu 2011, Imolorhe 2011, Law 2011]
- ATP (dependent on); Penicillium chrysogenum, Thermus thermophilus [Koetsier 2008, Erb 2008]

Metals and ions:
- enzyme does not contain metal ions; Pseudomonas putida [Martinez-Blanco 1990]
- Mg2+; Pseudomonas sp. [del Peso-Santos 2008]
- Mg2+ (0.01 mM, required, cannot be substituted by Mn2+, Zn2+, Na+, K+); Penicillium chrysogenum [Kogekar 1982]
- Mg2+ (dependent on); Thermus thermophilus [Erb 2008]
- Mg2+ (dependent on, optimal at 5 mM); Penicillium chrysogenum [Koetsier 2008]
- Mg2+ (optimal concentration: 5 mM); Pseudomonas sp. [El-Said Mohamed 1993]
- Mg2+ (required); Pseudomonas putida, Pseudomonas sp., Aromatoleum evansii, Penicillium chrysogenum [Martinez-Blanco 1990, Rodriguez-Aparacio 1991, El-Said Mohamed 1993, Mohamed 2000, Yu 2011]
- Mg2+ (required, the beta- and gamma-phosphates of ATP coordinate a single Mg2+ ion that is further coordinated by four water molecules in an overall octahedral geometry); Burkholderia cenocepacia [Law 2011]
- Mn2+ (36% of the activation with Mg2+); Aromatoleum evansii [Mohamed 2000]
- Mn2+ (50% of the activation with Mg2+); Pseudomonas putida [Martinez-Blanco 1990]
- Mn2+ (at 5 mM, 41% of the activation with Mg2+); Pseudomonas sp. [El-Said Mohamed 1993]
- Mn2+ (can substitute for Mg2+ resulting in 90% of maximal activity); Thermus thermophilus [Erb 2008]
- NaCl (stabilizes at 200 mM); Penicillium chrysogenum [Koetsier 2008]

Activators (+):
- enzymatic activity is upregulated during growth on phenylacetate or phenylalanine; Thermus thermophilus [Erb 2008]
- 2-mercaptoethanol (0.01 mM, 100% stimulation); Penicillium chrysogenum [Kogekar 1982]
- dithiothreitol (0.01 mM, 80% stimulation); Penicillium chrysogenum [Kogekar 1982]
- GSH (0.01 mM, 60% stimulation); Penicillium chrysogenum [Kogekar 1982]

Inhibitors (-):
- 5,5'-dithiobis(2-nitrobenzoate) (1 mM, 92% inhibition); Pseudomonas putida [Martinez-Blanco 1990]
- Cu2+ (1 mM, 97% inhibition); Pseudomonas putida [Martinez-Blanco 1990]
- Cu2+ (1 mM, more than 80% inhibition); Aromatoleum evansii [Mohamed 2000]
- Cu2+ (2 mM, 87% inhibition); Pseudomonas sp. [El-Said Mohamed 1993]
- Decanoic acid; Pseudomonas putida [Martinez-Blanco 1990]
- Fe2+ (0.01 mM, complete inhibition); Penicillium chrysogenum [Kogekar 1982]
- Hg2+ (1 mM, 95% inhibition); Pseudomonas putida [Martinez-Blanco 1990]
- iodoacetamide; Pseudomonas sp., Aromatoleum evansii [El-Said Mohamed 1993, Mohamed 2000]
- Mo5+ (2 mM, 80% inhibition); Pseudomonas sp. [El-Said Mohamed 1993]
- n-octylglucoside; Pseudomonas putida [Martinez-Blanco 1990]
- NaF; Pseudomonas sp. [El-Said Mohamed 1993]
- NaF (2 mM; 2 mM, 84% loss of activity); Aromatoleum evansii [Mohamed 2000]
- NEM; Pseudomonas sp., Aromatoleum evansii [El-Said Mohamed 1993, Mohamed 2000]
- NEM (0.01 mM, complete inhibition); Penicillium chrysogenum [Kogekar 1982]
- NEM (1 mM, 99% inhibition); Pseudomonas putida [Martinez-Blanco 1990]
- Ni2+ (1 mM, 65% inhibition); Pseudomonas sp. [El-Said Mohamed 1993]
- Ni2+ (1 mM, more than 80% inhibition); Aromatoleum evansii [Mohamed 2000]
- Nonanoic acid; Pseudomonas putida [Martinez-Blanco 1990]
- Nonidet P-40; Pseudomonas putida [Martinez-Blanco 1990]
- octanoic acid; Pseudomonas putida [Martinez-Blanco 1990]
- p-chloromercuribenzoate (0.01 mM, complete inhibition); Penicillium chrysogenum [Kogekar 1982]
- p-chloromercuribenzoate (1 mM, 96% inhibition); Pseudomonas putida [Martinez-Blanco 1990]
- p-hydroxymercuribenzoate; Pseudomonas sp. [El-Said Mohamed 1993]
- SDS; Pseudomonas putida [Martinez-Blanco 1990]
- Tween 100; Pseudomonas putida [Martinez-Blanco 1990]
- Zn2+ (1 mM, 95% inhibition); Pseudomonas putida [Martinez-Blanco 1990]
- Zn2+ (1 mM, more than 80% inhibition); Aromatoleum evansii [Mohamed 2000]
- Zn2+ (2 mM, 84% inhibition); Pseudomonas sp. [El-Said Mohamed 1993]

Ki:
- inhibition kinetics; Penicillium chrysogenum [Koetsier 2008]

KM:
- Michaelis-Menten kinetics; Penicillium chrysogenum [Yu 2011]
- isozyme PaaK1 possesses a lower Km for phenylacetic acid and is better able to accommodate 3' and 4' substitutions on the phenyl ring than isozyme PaaK2; Burkholderia cenocepacia [Law 2011]
- kinetics of wild-type and mutant enzymes with diverse substrates, overview; Penicillium chrysogenum [Koetsier 2008]
- 0.001 mM for myristic acid (below, pH 8.5, 30°C, recombinant enzyme); Penicillium chrysogenum [Koetsier 2008]
- 0.0029 mM for phenylacetate (pH 6.8, 37°C); Penicillium chrysogenum [Kogekar 1982]
- 0.006 mM for ATP (pH 7.8, 75°C, recombinant enzyme); Thermus thermophilus [Erb 2008]
- 0.014 mM for phenylacetate (37°C); Aromatoleum evansii [Mohamed 2000]
- 0.026 mM for caproate (recombinant enzyme, pH 7.5, 30°C); Penicillium chrysogenum [Yu 2011]
- 0.03 mM for CoA (pH 7.8, 75°C, recombinant enzyme); Thermus thermophilus [Erb 2008]
- 0.045 mM for CoA (37°C); Aromatoleum evansii [Mohamed 2000]
- 0.046 mM for caprylate (recombinant enzyme, pH 7.5, 30°C); Penicillium chrysogenum [Yu 2011]
- 0.05 mM for phenylacetate (pH 7.8, 75°C, recombinant enzyme); Thermus thermophilus [Erb 2008]
- 0.06 mM for ATP (37°C); Aromatoleum evansii [Mohamed 2000]
- 0.06 mM for phenylacetate (pH 7.8, 30°C); Pseudomonas sp. [El-Said Mohamed 1993]
- 0.062 mM for phenylacetate (pH and temperature not specified in the publication); Burkholderia cenocepacia [Law 2011]
- 0.07 mM for caprate (recombinant enzyme, pH 7.5, 30°C); Penicillium chrysogenum [Yu 2011]
- 0.092 mM for palmitate (recombinant enzyme, pH 7.5, 30°C); Penicillium chrysogenum [Yu 2011]
- 0.12 mM for CoA (pH 8.5, 30°C, recombinant enzyme, with phenylacetic acid); Penicillium chrysogenum [Koetsier 2008]
- 0.15 mM for CoA (pH 7.8, 30°C); Pseudomonas sp. [El-Said Mohamed 1993]
- 0.15 mM for phenylacetate (pH and temperature not specified in the publication); Burkholderia cenocepacia [Law 2011]
- 0.17 mM for 3-hydroxyphenylacetate (pH and temperature not specified in the publication); Burkholderia cenocepacia [Law 2011]
- 0.19 mM for trans-cinnamic acid (pH 8.5, 30°C, recombinant enzyme); Penicillium chrysogenum [Koetsier 2008]
- 0.23 mM for 3-Chlorophenylacetate (pH and temperature not specified in the publication); Burkholderia cenocepacia [Law 2011]
- 0.257 mM for Phenoxyacetate (recombinant enzyme, pH 7.5, 30°C); Penicillium chrysogenum [Yu 2011]
- 0.29 mM for ATP (pH 7.8, 30°C); Pseudomonas sp. [El-Said Mohamed 1993]
- 0.48 mM for ATP (pH 8.5, 30°C, recombinant enzyme, with trans-cinnamic acid); Penicillium chrysogenum [Koetsier 2008]
- 0.54 mM for 4-hydroxyphenylacetate (pH and temperature not specified in the publication); Burkholderia cenocepacia [Law 2011]
- 0.65 mM for ATP (pH 8.5, 30°C, recombinant enzyme, with phenylacetic acid); Penicillium chrysogenum [Koetsier 2008]
- 0.809 mM for phenylacetate (recombinant enzyme, pH 7.5, 30°C); Penicillium chrysogenum [Yu 2011]
- 0.841 mM for stearate (recombinant enzyme, pH 7.5, 30°C); Penicillium chrysogenum [Yu 2011]
- 0.87 mM for 3-hydroxyphenylacetate (pH and temperature not specified in the publication); Burkholderia cenocepacia [Law 2011]
- 0.94 mM for CoA (pH 8.5, 30°C, recombinant enzyme, with trans-cinnamic acid); Penicillium chrysogenum [Koetsier 2008]
- 1 mM for CoA (pH 8.2, 30°C); Pseudomonas putida [Martinez-Blanco 1990]
- 1.5 mM for 3-Chlorophenylacetate (pH and temperature not specified in the publication); Burkholderia cenocepacia [Law 2011]
- 16.5 mM for phenylacetate (pH 8.2, 30°C); Pseudomonas putida [Martinez-Blanco 1990]
- 2.1 mM for Phenoxyacetate (pH 8.5, 30°C, recombinant enzyme); Penicillium chrysogenum [Koetsier 2008]
- 24.4 mM for Butyric acid (pH 8.5, 30°C, recombinant enzyme); Penicillium chrysogenum [Koetsier 2008]
- 5.2-6.1 mM for phenylacetate (pH 8.5, 30°C, recombinant enzyme); Penicillium chrysogenum [Koetsier 2008]
- 80 mM for propionic acid (pH 8.5, 30°C, recombinant enzyme); Penicillium chrysogenum [Koetsier 2008]
- 9.7 mM for ATP (pH 8.2, 30°C); Pseudomonas putida [Martinez-Blanco 1990]

kcat:
- 0.026 s-1 for palmitate (recombinant enzyme, pH 7.5, 30°C); Penicillium chrysogenum [Yu 2011]
- 0.062 s-1 for stearate (recombinant enzyme, pH 7.5, 30°C); Penicillium chrysogenum [Yu 2011]
- 0.063 s-1 for Phenoxyacetate (recombinant enzyme, pH 7.5, 30°C); Penicillium chrysogenum [Yu 2011]
- 0.073 s-1 for caprylate (recombinant enzyme, pH 7.5, 30°C); Penicillium chrysogenum [Yu 2011]
- 0.076 s-1 for caproate (recombinant enzyme, pH 7.5, 30°C); Penicillium chrysogenum [Yu 2011]
- 0.099 s-1 for phenylacetate (recombinant enzyme, pH 7.5, 30°C); Penicillium chrysogenum [Yu 2011]
- 0.102 s-1 for caprate (recombinant enzyme, pH 7.5, 30°C); Penicillium chrysogenum [Yu 2011]
- 1.17 s-1 for 4-hydroxyphenylacetate (pH and temperature not specified in the publication); Burkholderia cenocepacia [Law 2011]
- 1.3-1.9 s-1 for phenylacetate (pH 8.5, 30°C, recombinant enzyme); Penicillium chrysogenum [Koetsier 2008]
- 1.5 s-1 for CoA (pH 8.5, 30°C, recombinant enzyme, with phenylacetic acid); Penicillium chrysogenum [Koetsier 2008]
- 1.6 s-1 for 3-Chlorophenylacetate (pH and temperature not specified in the publication); Burkholderia cenocepacia [Law 2011]
- 1.67 s-1 for 3-Chlorophenylacetate (pH and temperature not specified in the publication); Burkholderia cenocepacia [Law 2011]
- 1.7 s-1 for ATP (pH 8.5, 30°C, recombinant enzyme, with phenylacetic acid); Penicillium chrysogenum [Koetsier 2008]
- 1.83 s-1 for 3-hydroxyphenylacetate (pH and temperature not specified in the publication); Burkholderia cenocepacia [Law 2011]
- 12 s-1 for Phenoxyacetate (pH 8.5, 30°C, recombinant enzyme); Penicillium chrysogenum [Koetsier 2008]
- 2.67 s-1 for 3-hydroxyphenylacetate (pH and temperature not specified in the publication); Burkholderia cenocepacia [Law 2011]
- 20 s-1 for phenylacetate (pH 7.8, 75°C, recombinant enzyme); Thermus thermophilus [Erb 2008]
- 21.7 s-1 for ATP (pH 7.8, 30°C); Pseudomonas sp. [El-Said Mohamed 1993]
- 21.7 s-1 for CoA (pH 7.8, 30°C); Pseudomonas sp. [El-Said Mohamed 1993]
- 21.7 s-1 for phenylacetate (pH 7.8, 30°C); Pseudomonas sp. [El-Said Mohamed 1993]
- 4.17 s-1 for phenylacetate (pH and temperature not specified in the publication); Burkholderia cenocepacia [Law 2011]
- 40 s-1 for ATP (37°C); Aromatoleum evansii [Mohamed 2000]
- 40 s-1 for CoA (37°C); Aromatoleum evansii [Mohamed 2000]
- 40 s-1 for phenylacetate (37°C); Aromatoleum evansii [Mohamed 2000]
- 41.2 s-1 for trans-cinnamic acid (pH 8.5, 30°C, recombinant enzyme); Penicillium chrysogenum [Koetsier 2008]
- 42.9 s-1 for ATP (pH 8.5, 30°C, recombinant enzyme, with trans-cinnamic acid); Penicillium chrysogenum [Koetsier 2008]
- 5 s-1 for phenylacetate (pH and temperature not specified in the publication); Burkholderia cenocepacia [Law 2011]
- 60.5 s-1 for CoA (pH 8.5, 30°C, recombinant enzyme, with trans-cinnamic acid); Penicillium chrysogenum [Koetsier 2008]
- 9.7 s-1 for Butyric acid (pH 8.5, 30°C, recombinant enzyme); Penicillium chrysogenum [Koetsier 2008]

kcat/KM:
- 0.074 mM-1 s-1 for stearate (recombinant enzyme, pH 7.5, 30°C); Penicillium chrysogenum [Yu 2011]
- 0.124 mM-1 s-1 for phenylacetate (recombinant enzyme, pH 7.5, 30°C); Penicillium chrysogenum [Yu 2011]
- 0.247 mM-1 s-1 for Phenoxyacetate (recombinant enzyme, pH 7.5, 30°C); Penicillium chrysogenum [Yu 2011]
- 0.283 mM-1 s-1 for palmitate (recombinant enzyme, pH 7.5, 30°C); Penicillium chrysogenum [Yu 2011]
- 1.455 mM-1 s-1 for caprate (recombinant enzyme, pH 7.5, 30°C); Penicillium chrysogenum [Yu 2011]
- 1.575 mM-1 s-1 for caprylate (recombinant enzyme, pH 7.5, 30°C); Penicillium chrysogenum [Yu 2011]
- 2.917 mM-1 s-1 for caproate (recombinant enzyme, pH 7.5, 30°C); Penicillium chrysogenum [Yu 2011]

References:
[Schneider 1997] Schneider, S.; Mohamed, M.E.S.; Fuchs, G. Anaerobic metabolism of L-phenylalanine via benzoyl-CoA in the denitrifying bacterium Thauera aromatica (1997), Arch. Microbiol., 168, 310-320.
[Martinez-Blanco 1990] Martinez-Blanco, H.; Reglero, A.; Rodriguez-Aparicio, L.B.; Luengo, J.M. Purification and biochemical characterization of phenylacetyl-CoA ligase from Pseudomonas putida (1990), J. Biol. Chem., 265, 7084-7090.
[Rodriguez-Aparacio 1991] Rodriguez-Aparacio, L.B.; Reglero, A.; Martinez-Blanco, H.; Luengo, J.M. Fluorometric determination of phenylacetyl-CoA ligase from Pseudomonas putida: a very sensitive assay for a newly described enzyme (1991), Biochim. Biophys. Acta, 1073, 431-433.
[El-Said Mohamed 1993] El-Said Mohamed, M.; Fuchs, G. Purification and characterization of phenylacetyl-coenzyme A ligase from a denitrifying Pseudomonas sp., an enzyme involved in the anaerobic degradation of phenylacetate (1993), Arch. Microbiol., 159, 544-562 (c).
[Kogekar 1982] Kogekar, R.G.; Desphpande, V.N. Biosynthesis of Penicillin in vitro: purification & properties of phenyl/phenoxyacetic acid activating enzyme (1982), Indian J. Biochem. Biophys., 19, 257-261.
[Vitovski 1993] Vitovski, S. Phenylacetate-coenzyme A ligase is induced during growth on phenylacetic acid in different bacteria of several genera (1993), FEMS Microbiol. Lett., 108, 1-5.
[Mohamed Mel 2002] Mohamed Mel, S.; Ismail, W.; Heider, J.; Fuchs, G. Aerobic metabolism of phenylacetic acids in Azoarcus evansii (2002), Arch. Microbiol., 178, 180-192.
[Minambres 1996] Minambres, B.; Martinez-Blanco, H.; Olivera, E.R.; Garcia, B.; Diez, B.; Barredo, J.L.; Moreno, M.A.; Schleissner, C.; Salto, F.; Luengo, J.M. Molecular cloning and expression in different microbes of the DNA encoding Pseudomonas putida U phenylacetyl-CoA ligase. Use of this gene to improve the rate of benzylpenicillin biosynthesis in Penicillium chrysogenum (1996), J. Biol. Chem., 271, 33531-33538.
[Mohamed 2000] Mohamed, M.E.S. Biochemical and molecular characterization of phenylacetate-coenzyme A ligase, an enzyme catalyzing the first step in aerobic metabolism of phenylacetic acid in Azoarcus evansii (2000), J. Bacteriol., 182, 286-294.
[Lamas-Maceiras 2005] Lamas-Maceiras, M.; Vaca, I.; Rodriguez, E.; Casqueiro, J.; Martin, J.F. Amplification and disruption of the phenylacetyl-CoA ligase gene of Penicillium chrysogenum encoding an aryl-capping enzyme that supplies phenylacetic acid to the isopenicillin N acyltransferase (2005), Biochem. J., 395, 147-155.
[Ward 2005] Ward, P.G.; KE, O.C. Induction and quantification of phenylacyl-CoA ligase enzyme activities in Pseudomonas putida CA-3 grown on aromatic carboxylic acids (2005), FEMS Microbiol. Lett., 251, 227-232.
[Di Gennaro 2007] Di Gennaro, P.; Ferrara, S.; Ronco, I.; Galli, E.; Sello, G.; Papacchini, M.; Bestetti, G. Styrene lower catabolic pathway in Pseudomonas fluorescens ST: identification and characterization of genes for phenylacetic acid degradation (2007), Arch. Microbiol., 188, 117-125.
[Wang 2007] Wang, F.Q.; Liu, J.; Dai, M.; Ren, Z.H.; Su, C.Y.; He, J.G. Molecular cloning and functional identification of a novel phenylacetyl-CoA ligase gene from Penicillium chrysogenum (2007), Biochem. Biophys. Res. Commun., 360, 453-458.
[Koetsier 2008] Koetsier, M.J.; Jekel, P.A.; van den Berg, M.A.; Bovenberg, R.A.; Janssen, D.B. Characterization of a phenylacetate-CoA ligase from Penicillium chrysogenum (2008), Biochem. J., 417, 467-476.
[Erb 2008] Erb, T.J.; Ismail, W.; Fuchs, G. Phenylacetate metabolism in thermophiles: characterization of phenylacetate-CoA ligase, the initial enzyme of the hybrid pathway in Thermus thermophilus (2008), Curr. Microbiol., 57, 27-32.
[del Peso-Santos 2008] del Peso-Santos, T.; Shingler, V.; Perera, J. The styrene-responsive StyS/StyR regulation system controls expression of an auxiliary phenylacetyl-coenzyme A ligase: implications for rapid metabolic coupling of the styrene upper- and lower-degradative pathways (2008), Mol. Microbiol., 69, 317-330.
[Kiel 2009] Kiel, J.A.; van den Berg, M.A.; Fusetti, F.; Poolman, B.; Bovenberg, R.A.; Veenhuis, M.; van der Klei, I.J. Matching the proteome to the genome: the microbody of penicillin-producing Penicillium chrysogenum cells (2009), Funct. Integr. Genomics, 9, 167-184.
[Kim 2009] Kim, J.; Yeom, J.; Jeon, C.O.; Park, W. Intracellular 2-keto-3-deoxy-6-phosphogluconate is the signal for carbon catabolite repression of phenylacetic acid metabolism in Pseudomonas putida KT2440 (2009), Microbiology, 155, 2420-2428.
[Gidijala 2009] Gidijala, L.; Kiel, J.A.; Douma, R.D.; Seifar, R.M.; van Gulik, W.M.; Bovenberg, R.A.; Veenhuis, M.; van der Klei, I.J. An engineered yeast efficiently secreting penicillin (2009), PLoS ONE, 4, e8317.
[Meijer 2010] Meijer, W.H.; Gidijala, L.; Fekken, S.; Kiel, J.A.; van den Berg, M.A.; Lascaris, R.; Bovenberg, R.A.; van der Klei, I.J. Peroxisomes are required for efficient penicillin biosynthesis in Penicillium chrysogenum (2010), Appl. Environ. Microbiol., 76, 5702-5709.
[Martin 2010] Martin, J.F.; Ullan, R.V.; Garcia-Estrada, C. Regulation and compartmentalization of beta-lactam biosynthesis (2010), Microb. Biotechnol., 3, 285-299.
[Yu 2011] Yu, Z.L.; Liu, J.; Wang, F.Q.; Dai, M.; Zhao, B.H.; He, J.G.; Zhang, H. Cloning and characterization of a novel CoA-ligase gene from Penicillium chrysogenum (2011), Folia Microbiol. (Praha), 56, 246-252.
[Imolorhe 2011] Imolorhe, I.A.; Cardona, S.T. 3-Hydroxyphenylacetic acid induces the Burkholderia cenocepacia phenylacetic acid degradation pathway - toward understanding the contribution of aromatic catabolism to pathogenesis (2011), Front. Cell. Infect. Microbiol., 1, 14.
[Law 2011] Law, A.; Boulanger, M.J. Defining a structural and kinetic rationale for paralogous copies of phenylacetate-CoA ligases from the cystic fibrosis pathogen Burkholderia cenocepacia J2315 (2011), J. Biol. Chem., 286, 15577-15585.